A lipid-related gene of Homo sapiens (LIPID MAPS Proteome Database).

EC Number: 1.1.1.170
Summary: The protein encoded by this gene is localized in the endoplasmic reticulum and is involved in cholesterol biosynthesis. Mutations in this gene are associated with CHILD syndrome, which is a X-linked dominant disorder of lipid metabolism with disturbed cholesterol biosynthesis, and typically lethal in males. Alternatively spliced transcript variants with differing 5' UTR have been found for this gene. [provided by RefSeq, Jul 2008]
Catalytic Activity: A 3-beta-hydroxysteroid-4-alpha-carboxylate + NAD(P)(+) = a 3-oxosteroid + CO(2) + NAD(P)H.
Disease: CK syndrome (CKS) [MIM
Disease: Congenital hemidysplasia with ichthyosiform erythroderma and limb defects (CHILD) [MIM
Function: Involved in the sequential removal of two C-4 methyl groups in post-squalene cholesterol biosynthesis.
Pathway: Steroid biosynthesis; zymosterol biosynthesis; zymosterol from lanosterol: step 4/6.
Similarity: Belongs to the 3-beta-HSD family.
Subcellular Location: Endoplasmic reticulum membrane ; Single-pass membrane protein . Lipid droplet . Note=Trafficking through the Golgi is necessary for ER membrane localization.
Tissue Specificity: Brain, heart, liver, lung, kidney, skin and placenta.
BioCyc pathways: zymosterol biosynthesis
Reactome pathways: Cholesterol biosynthesis
GO function: 3-beta-hydroxy-delta5-steroid dehydrogenase activity (TAS); sterol-4-alpha-carboxylate 3-dehydrogenase (decarboxylating) activity (IEA)
GO process: cholesterol biosynthetic process (TAS); hair follicle development (IEA); labyrinthine layer blood vessel development (IEA); small molecule metabolic process (TAS); smoothened signaling pathway (IEA)
GO component: endoplasmic reticulum (IDA); endoplasmic reticulum membrane (TAS); integral component of membrane (IEA); intracellular membrane-bounded organelle (IDA); lipid particle (IDA)
Domains: 3-beta hydroxysteroid dehydrogenase/isomerase; NAD(P)-binding domain

This is NSDHL, NAD(P) dependent steroid dehydrogenase-like (Homo sapiens).